epoxiconazole
Danio rerio, Comparative Toxicogenomics Database, MeSH C109476

Epoxiconazole results in decreased expression of mRNA:
- acadl, acadm, acadvl, acox1, mt-atp6, mt-co1, cpt1b, fabp10a, mt-nd1, ucp2 (PMID 28601015)

Effects on cell and tissue processes:
- epoxiconazole affects acetate metabolic process, in Tissues (PMID 28601015)
- [epoxiconazole affects acetate metabolic process] which results in increased abundance of Acetic Acid, in Tissues (PMID 28601015)
- epoxiconazole affects alanine metabolic process, in Tissues (PMID 28601015)
- [epoxiconazole affects alanine metabolic process] which results in increased abundance of Alanine, in Tissues (PMID 28601015)
- epoxiconazole affects choline metabolic process, in Tissues (PMID 28601015)
- [epoxiconazole affects choline metabolic process] which affects the abundance of Choline, in Tissues (PMID 28601015)
- epoxiconazole affects creatine metabolic process, in Tissues (PMID 28601015)
- [epoxiconazole affects creatine metabolic process] which affects the abundance of Creatine, in Tissues (PMID 28601015)
- epoxiconazole affects glutamate metabolic process, in Tissues (PMID 28601015)
- epoxiconazole affects glutamine metabolic process, in Tissues (PMID 28601015)
- epoxiconazole affects isoleucine metabolic process, in Tissues (PMID 28601015)
- epoxiconazole affects leucine metabolic process, in Tissues (PMID 28601015)
- epoxiconazole affects pyruvate metabolic process, in Tissues (PMID 28601015)
- [epoxiconazole affects pyruvate metabolic process] which results in decreased abundance of Pyruvic Acid, in Tissues (PMID 28601015)
- epoxiconazole affects succinate metabolic process, in Tissues (PMID 28601015)
- [epoxiconazole affects succinate metabolic process] which results in increased abundance of Succinic Acid, in Tissues (PMID 28601015)
- epoxiconazole affects taurine metabolic process, in Tissues (PMID 28601015)
- [epoxiconazole affects taurine metabolic process] which affects the abundance of Taurine, in Tissues (PMID 28601015)
- epoxiconazole affects valine metabolic process, in Tissues (PMID 28601015)
